RDN5-6 (SGD:S000029711)
Organism: Saccharomyces cerevisiae S288C
Type: Gene Ontology causal activity model

Annotated activities:
- RDN5-6 acts in cytoplasmic translation [mutant phenotype: PMID 16047201]
- RDN5-6 has structural constituent of ribosome [direct assay: PMID 16047201]
Other statements:
- RDN5-6 (part of cytosolic large ribosomal subunit) [direct assay: PMID 16047201]